Possible Homo sapiens genes, matched automatically to the figure's text: AR, SI, CPSF4, ME1, MKS1, BPIFA4P, RUNX1T1

Caption: Summary of reported transition metal complexes for synthesis of azobenzenes and the catalytic reaction reported in this work.
Paper: Porphyrin Co(III)-Nitrene Radical Mediated Pathway for Synthesis of o-Aminoazobenzenes. Monalisa Goswami, et al. Molecules. 2018 May;23(5):1052. PMC6102545, SF1
Pathway figure: Summary of reported transition metal complexes for synthesis of azobenzenes and the catalytic reaction reported in this work
